MNXR159825: glucosyltransferase I LPS O16 antigen biosynthesis

Reaction: N acetylgalactosamyl mannosyl mannosyl N acetylglucosamyl undecaprenyl diphosphate (MNXM1092995) + UDP-alpha-D-glucose (MNXM1364019) = O6 antigen undecaprenyl diphosphate (MNXM1093455) + UDP (MNXM1102128)
Not balanced or not checked.

The same reaction in each source database:
- BiGG O6GLCT1 (glucosyltransferase I LPS O16 antigen biosynthesis): UDP C9H11N2O12P2 + O6 antigen undecaprenyl diphosphate C89H150N2O32P2 = UDPglucose + N acetylgalactosamyl mannosyl mannosyl N acetylglucosamyl undecaprenyl diphosphate C83H139N2O27P2
